1-Caffeoyl-beta-D-glucose (cpd07321) in ModelSEED biochemistry

formula C15H18O9, charge 0, mass 342.0; SMILES O=C(/C=C/c1ccc(O)c(O)c1)O[C@@H]1O[C@H](CO)[C@@H](O)[C@H](O)[C@H]1O; InChIKey WQSDYZZEIBAPIN-VBQORRLJSA-N

Synonyms: 1-O-[(2E)-3-(3,4-dihydroxyphenyl)prop-2-enoyl]-beta-D-glucopyranose; 1-O-[(E)-caffeoyl]-beta-D-glucose; 1-O-caffeoyl-beta-D-glucose

KEGG C10433; MetaCyc CPD-16550; ChEBI 614

Formed in:
- UDP-glucose + Caffeate <=> UDP + 1-Caffeoyl-beta-D-glucose (rxn54294)
Consumed in:
- S-Adenosyl-L-methionine + 1-Caffeoyl-beta-D-glucose <=> S-Adenosyl-homocysteine + H+ + 1-Feruloyl-D-glucose (rxn47918)